Deoxycholic Acid (part 4 of 11)
Homo sapiens, Comparative Toxicogenomics Database, MeSH D003840

- [Glycochenodeoxycholic Acid co-treated with Deoxycholic Acid co-treated with Chenodeoxycholic Acid co-treated with Glycodeoxycholic Acid co-treated with Glycocholic Acid co-treated with Atazanavir Sulfate] results in decreased expression of CYP2C19 mRNA (PMID 33819548)
- [Glycochenodeoxycholic Acid co-treated with Deoxycholic Acid co-treated with Chenodeoxycholic Acid co-treated with Glycodeoxycholic Acid co-treated with Glycocholic Acid co-treated with Cyclosporine] results in decreased expression of CYP2C19 mRNA (PMID 33819548)
- [Glycochenodeoxycholic Acid co-treated with Deoxycholic Acid co-treated with Chenodeoxycholic Acid co-treated with Glycodeoxycholic Acid co-treated with Glycocholic Acid co-treated with nefazodone] results in decreased expression of CYP2C19 mRNA (PMID 33819548)
- [Glycochenodeoxycholic Acid co-treated with Deoxycholic Acid co-treated with Chenodeoxycholic Acid co-treated with Glycodeoxycholic Acid co-treated with Glycocholic Acid] results in decreased expression of CYP2C19 mRNA (PMID 33819548)
- [Acetaminophen co-treated with Glycochenodeoxycholic Acid co-treated with Deoxycholic Acid co-treated with Chenodeoxycholic Acid co-treated with Glycodeoxycholic Acid co-treated with Glycocholic Acid] results in decreased expression of CYP2C8 mRNA (PMID 34589561)
- [Glycochenodeoxycholic Acid co-treated with Deoxycholic Acid co-treated with Chenodeoxycholic Acid co-treated with Glycodeoxycholic Acid co-treated with Glycocholic Acid co-treated with 6-hydroxy-5-((p- sulfophenyl)azo)-2-naphthalenesulfonic acid disodium salt] results in decreased expression of CYP2C8 mRNA (PMID 33819548)
- [Glycochenodeoxycholic Acid co-treated with Deoxycholic Acid co-treated with Chenodeoxycholic Acid co-treated with Glycodeoxycholic Acid co-treated with Glycocholic Acid co-treated with Acetaminophen] results in decreased expression of CYP2C8 mRNA (PMID 33819548)
- [Tartrazine co-treated with Glycochenodeoxycholic Acid co-treated with Deoxycholic Acid co-treated with Chenodeoxycholic Acid co-treated with Glycodeoxycholic Acid co-treated with Glycocholic Acid] results in decreased expression of CYP2C8 mRNA (PMID 34589561)
- [Glycochenodeoxycholic Acid co-treated with Deoxycholic Acid co-treated with Chenodeoxycholic Acid co-treated with Glycodeoxycholic Acid co-treated with Glycocholic Acid co-treated with 6-hydroxy-5-((p- sulfophenyl)azo)-2-naphthalenesulfonic acid disodium salt] results in decreased expression of CYP2C9 mRNA (PMID 33819548)
- [Glycochenodeoxycholic Acid co-treated with Deoxycholic Acid co-treated with Chenodeoxycholic Acid co-treated with Glycodeoxycholic Acid co-treated with Glycocholic Acid co-treated with Acetaminophen] results in decreased expression of CYP2C9 mRNA (PMID 33819548)
- [Glycochenodeoxycholic Acid co-treated with Deoxycholic Acid co-treated with Chenodeoxycholic Acid co-treated with Glycodeoxycholic Acid co-treated with Glycocholic Acid co-treated with Atazanavir Sulfate] results in decreased expression of CYP2C9 mRNA (PMID 33819548)
- [Glycochenodeoxycholic Acid co-treated with Deoxycholic Acid co-treated with Chenodeoxycholic Acid co-treated with Glycodeoxycholic Acid co-treated with Glycocholic Acid co-treated with Cyclosporine] results in decreased expression of CYP2C9 mRNA (PMID 33819548)
- [Glycochenodeoxycholic Acid co-treated with Deoxycholic Acid co-treated with Chenodeoxycholic Acid co-treated with Glycodeoxycholic Acid co-treated with Glycocholic Acid co-treated with nefazodone] results in decreased expression of CYP2C9 mRNA (PMID 33819548)
- [Glycochenodeoxycholic Acid co-treated with Deoxycholic Acid co-treated with Chenodeoxycholic Acid co-treated with Glycodeoxycholic Acid co-treated with Glycocholic Acid co-treated with Tartrazine] results in decreased expression of CYP2C9 mRNA (PMID 33819548)
- [Tartrazine co-treated with Glycochenodeoxycholic Acid co-treated with Deoxycholic Acid co-treated with Chenodeoxycholic Acid co-treated with Glycodeoxycholic Acid co-treated with Glycocholic Acid] results in decreased expression of CYP2C9 mRNA (PMID 34589561)
- [6-hydroxy-5-((p- sulfophenyl)azo)-2-naphthalenesulfonic acid disodium salt co-treated with Glycochenodeoxycholic Acid co-treated with Deoxycholic Acid co-treated with Chenodeoxycholic Acid co-treated with Glycodeoxycholic Acid co-treated with Glycocholic Acid] results in decreased expression of CYP2E1 mRNA (PMID 34589561)
- [Acetaminophen co-treated with Glycochenodeoxycholic Acid co-treated with Deoxycholic Acid co-treated with Chenodeoxycholic Acid co-treated with Glycodeoxycholic Acid co-treated with Glycocholic Acid] results in decreased expression of CYP2E1 mRNA (PMID 34589561)
- [Glycochenodeoxycholic Acid co-treated with Deoxycholic Acid co-treated with Chenodeoxycholic Acid co-treated with Glycodeoxycholic Acid co-treated with Glycocholic Acid] results in decreased expression of CYP2E1 mRNA (PMID 34589561)
- [Tartrazine co-treated with Glycochenodeoxycholic Acid co-treated with Deoxycholic Acid co-treated with Chenodeoxycholic Acid co-treated with Glycodeoxycholic Acid co-treated with Glycocholic Acid] results in decreased expression of CYP2E1 mRNA (PMID 34589561)
- [Triclosan co-treated with Glycochenodeoxycholic Acid co-treated with Deoxycholic Acid co-treated with Chenodeoxycholic Acid co-treated with Glycodeoxycholic Acid co-treated with Glycocholic Acid] results in decreased expression of CYP2E1 mRNA (PMID 34589561)
- [Atazanavir Sulfate co-treated with Glycochenodeoxycholic Acid co-treated with Deoxycholic Acid co-treated with Chenodeoxycholic Acid co-treated with Glycodeoxycholic Acid co-treated with Glycocholic Acid] results in decreased expression of CYP3A4 mRNA (PMID 32152650)
- [Cyclosporine co-treated with Glycochenodeoxycholic Acid co-treated with Deoxycholic Acid co-treated with Chenodeoxycholic Acid co-treated with Glycodeoxycholic Acid co-treated with Glycocholic Acid] results in decreased expression of CYP3A4 mRNA (PMID 32152650)
- CYP3A4 protein affects the metabolism of Deoxycholic Acid (PMID 15708356)
- CYP3A4 protein results in increased hydroxylation of Deoxycholic Acid (PMID 36473578)
- [Glycochenodeoxycholic Acid co-treated with Deoxycholic Acid co-treated with Chenodeoxycholic Acid co-treated with Glycodeoxycholic Acid co-treated with Glycocholic Acid co-treated with Acetaminophen] results in decreased expression of CYP3A4 mRNA (PMID 33819548)
- [Glycochenodeoxycholic Acid co-treated with Deoxycholic Acid co-treated with Chenodeoxycholic Acid co-treated with Glycodeoxycholic Acid co-treated with Glycocholic Acid co-treated with Tartrazine] results in decreased expression of CYP3A4 mRNA (PMID 33819548)
- [nefazodone co-treated with Glycochenodeoxycholic Acid co-treated with Deoxycholic Acid co-treated with Chenodeoxycholic Acid co-treated with Glycodeoxycholic Acid co-treated with Glycocholic Acid] results in decreased expression of CYP3A4 mRNA (PMID 32152650)
- [Glycochenodeoxycholic Acid co-treated with Deoxycholic Acid co-treated with Chenodeoxycholic Acid co-treated with Glycodeoxycholic Acid co-treated with Glycocholic Acid co-treated with Acetaminophen] results in decreased expression of CYP3A5 mRNA (PMID 33819548)
- [Glycochenodeoxycholic Acid co-treated with Deoxycholic Acid co-treated with Chenodeoxycholic Acid co-treated with Glycodeoxycholic Acid co-treated with Glycocholic Acid co-treated with Atazanavir Sulfate] results in decreased expression of CYP3A5 mRNA (PMID 33819548)
- [Glycochenodeoxycholic Acid co-treated with Deoxycholic Acid co-treated with Chenodeoxycholic Acid co-treated with Glycodeoxycholic Acid co-treated with Glycocholic Acid co-treated with Cyclosporine] results in decreased expression of CYP3A5 mRNA (PMID 33819548)
- [Glycochenodeoxycholic Acid co-treated with Deoxycholic Acid co-treated with Chenodeoxycholic Acid co-treated with Glycodeoxycholic Acid co-treated with Glycocholic Acid co-treated with Tartrazine] results in decreased expression of CYP3A5 mRNA (PMID 33819548)
- [Glycochenodeoxycholic Acid co-treated with Deoxycholic Acid co-treated with Chenodeoxycholic Acid co-treated with Glycodeoxycholic Acid co-treated with Glycocholic Acid] results in decreased expression of CYP3A5 mRNA (PMID 33819548)
- [Tartrazine co-treated with Glycochenodeoxycholic Acid co-treated with Deoxycholic Acid co-treated with Chenodeoxycholic Acid co-treated with Glycodeoxycholic Acid co-treated with Glycocholic Acid] results in decreased expression of CYP4A11 mRNA (PMID 34589561)
- [6-hydroxy-5-((p- sulfophenyl)azo)-2-naphthalenesulfonic acid disodium salt co-treated with Glycochenodeoxycholic Acid co-treated with Deoxycholic Acid co-treated with Chenodeoxycholic Acid co-treated with Glycodeoxycholic Acid co-treated with Glycocholic Acid] results in decreased expression of CYP7A1 mRNA (PMID 34589561)
- [Acetaminophen co-treated with Glycochenodeoxycholic Acid co-treated with Deoxycholic Acid co-treated with Chenodeoxycholic Acid co-treated with Glycodeoxycholic Acid co-treated with Glycocholic Acid] results in decreased expression of CYP7A1 mRNA (PMID 34589561)
- [Atazanavir Sulfate co-treated with Glycochenodeoxycholic Acid co-treated with Deoxycholic Acid co-treated with Chenodeoxycholic Acid co-treated with Glycodeoxycholic Acid co-treated with Glycocholic Acid] results in decreased expression of CYP7A1 mRNA (PMID 32152650)
- [Cyclosporine co-treated with Glycochenodeoxycholic Acid co-treated with Deoxycholic Acid co-treated with Chenodeoxycholic Acid co-treated with Glycodeoxycholic Acid co-treated with Glycocholic Acid] results in decreased expression of CYP7A1 mRNA (PMID 32152650)
- [Glycochenodeoxycholic Acid co-treated with Chenodeoxycholic Acid co-treated with Deoxycholic Acid co-treated with Glycodeoxycholic Acid co-treated with Glycocholic Acid] results in decreased expression of CYP7A1 mRNA (PMID 32152650)
- [Glycochenodeoxycholic Acid co-treated with Deoxycholic Acid co-treated with Chenodeoxycholic Acid co-treated with Glycodeoxycholic Acid co-treated with Glycocholic Acid co-treated with 6-hydroxy-5-((p- sulfophenyl)azo)-2-naphthalenesulfonic acid disodium salt] results in decreased expression of CYP7A1 mRNA (PMID 33819548)
- [Glycochenodeoxycholic Acid co-treated with Deoxycholic Acid co-treated with Chenodeoxycholic Acid co-treated with Glycodeoxycholic Acid co-treated with Glycocholic Acid co-treated with Acetaminophen] results in decreased expression of CYP7A1 mRNA (PMID 33819548)
- [Glycochenodeoxycholic Acid co-treated with Deoxycholic Acid co-treated with Chenodeoxycholic Acid co-treated with Glycodeoxycholic Acid co-treated with Glycocholic Acid co-treated with Tartrazine] results in decreased expression of CYP7A1 mRNA (PMID 33819548)
- [Glycochenodeoxycholic Acid co-treated with Deoxycholic Acid co-treated with Chenodeoxycholic Acid co-treated with Glycodeoxycholic Acid co-treated with Glycocholic Acid co-treated with Triclosan] results in decreased expression of CYP7A1 mRNA (PMID 33819548)
- [Glycochenodeoxycholic Acid co-treated with Deoxycholic Acid co-treated with Chenodeoxycholic Acid co-treated with Glycodeoxycholic Acid co-treated with Glycocholic Acid] results in decreased expression of CYP7A1 mRNA (PMID 33819548, 34589561)
- [nefazodone co-treated with Glycochenodeoxycholic Acid co-treated with Deoxycholic Acid co-treated with Chenodeoxycholic Acid co-treated with Glycodeoxycholic Acid co-treated with Glycocholic Acid] results in decreased expression of CYP7A1 mRNA (PMID 32152650)
- [Tartrazine co-treated with Glycochenodeoxycholic Acid co-treated with Deoxycholic Acid co-treated with Chenodeoxycholic Acid co-treated with Glycodeoxycholic Acid co-treated with Glycocholic Acid] results in decreased expression of CYP7A1 mRNA (PMID 34589561)
- [Triclosan co-treated with Glycochenodeoxycholic Acid co-treated with Deoxycholic Acid co-treated with Chenodeoxycholic Acid co-treated with Glycodeoxycholic Acid co-treated with Glycocholic Acid] results in decreased expression of CYP7A1 mRNA (PMID 34589561)
- [Glycochenodeoxycholic Acid co-treated with Deoxycholic Acid co-treated with Chenodeoxycholic Acid co-treated with Glycodeoxycholic Acid co-treated with Glycocholic Acid co-treated with 6-hydroxy-5-((p- sulfophenyl)azo)-2-naphthalenesulfonic acid disodium salt] results in decreased expression of CYP7B1 mRNA (PMID 33819548)
- [Glycochenodeoxycholic Acid co-treated with Deoxycholic Acid co-treated with Chenodeoxycholic Acid co-treated with Glycodeoxycholic Acid co-treated with Glycocholic Acid co-treated with Acetaminophen] results in decreased expression of CYP7B1 mRNA (PMID 33819548)
- [Glycochenodeoxycholic Acid co-treated with Deoxycholic Acid co-treated with Chenodeoxycholic Acid co-treated with Glycodeoxycholic Acid co-treated with Glycocholic Acid co-treated with Atazanavir Sulfate] results in decreased expression of CYP7B1 mRNA (PMID 33819548)
- [Glycochenodeoxycholic Acid co-treated with Deoxycholic Acid co-treated with Chenodeoxycholic Acid co-treated with Glycodeoxycholic Acid co-treated with Glycocholic Acid co-treated with Cyclosporine] results in decreased expression of CYP7B1 mRNA (PMID 33819548)
- [Glycochenodeoxycholic Acid co-treated with Deoxycholic Acid co-treated with Chenodeoxycholic Acid co-treated with Glycodeoxycholic Acid co-treated with Glycocholic Acid co-treated with nefazodone] results in decreased expression of CYP7B1 mRNA (PMID 33819548)
- [Glycochenodeoxycholic Acid co-treated with Deoxycholic Acid co-treated with Chenodeoxycholic Acid co-treated with Glycodeoxycholic Acid co-treated with Glycocholic Acid co-treated with Tartrazine] results in decreased expression of CYP7B1 mRNA (PMID 33819548)
- [Glycochenodeoxycholic Acid co-treated with Deoxycholic Acid co-treated with Chenodeoxycholic Acid co-treated with Glycodeoxycholic Acid co-treated with Glycocholic Acid co-treated with 6-hydroxy-5-((p- sulfophenyl)azo)-2-naphthalenesulfonic acid disodium salt] results in decreased expression of CYP8B1 mRNA (PMID 33819548)
- [Glycochenodeoxycholic Acid co-treated with Deoxycholic Acid co-treated with Chenodeoxycholic Acid co-treated with Glycodeoxycholic Acid co-treated with Glycocholic Acid co-treated with Acetaminophen] results in decreased expression of CYP8B1 mRNA (PMID 33819548)
- [Glycochenodeoxycholic Acid co-treated with Deoxycholic Acid co-treated with Chenodeoxycholic Acid co-treated with Glycodeoxycholic Acid co-treated with Glycocholic Acid co-treated with Atazanavir Sulfate] results in decreased expression of CYP8B1 mRNA (PMID 33819548)
- [Glycochenodeoxycholic Acid co-treated with Deoxycholic Acid co-treated with Chenodeoxycholic Acid co-treated with Glycodeoxycholic Acid co-treated with Glycocholic Acid co-treated with Cyclosporine] results in decreased expression of CYP8B1 mRNA (PMID 33819548)
- [Glycochenodeoxycholic Acid co-treated with Deoxycholic Acid co-treated with Chenodeoxycholic Acid co-treated with Glycodeoxycholic Acid co-treated with Glycocholic Acid co-treated with nefazodone] results in decreased expression of CYP8B1 mRNA (PMID 33819548)
- [Glycochenodeoxycholic Acid co-treated with Deoxycholic Acid co-treated with Chenodeoxycholic Acid co-treated with Glycodeoxycholic Acid co-treated with Glycocholic Acid co-treated with Tartrazine] results in decreased expression of CYP8B1 mRNA (PMID 33819548)
- [Glycochenodeoxycholic Acid co-treated with Deoxycholic Acid co-treated with Chenodeoxycholic Acid co-treated with Glycodeoxycholic Acid co-treated with Glycocholic Acid] results in decreased expression of CYP8B1 mRNA (PMID 33819548)
- [6-hydroxy-5-((p- sulfophenyl)azo)-2-naphthalenesulfonic acid disodium salt co-treated with Glycochenodeoxycholic Acid co-treated with Deoxycholic Acid co-treated with Chenodeoxycholic Acid co-treated with Glycodeoxycholic Acid co-treated with Glycocholic Acid] results in increased expression of DCLK1 mRNA (PMID 34589561)
- [6-hydroxy-5-((p- sulfophenyl)azo)-2-naphthalenesulfonic acid disodium salt co-treated with Glycochenodeoxycholic Acid co-treated with Deoxycholic Acid co-treated with Chenodeoxycholic Acid co-treated with Glycodeoxycholic Acid co-treated with Glycocholic Acid] results in decreased expression of DCN mRNA (PMID 34589561)
- [Acetaminophen co-treated with Glycochenodeoxycholic Acid co-treated with Deoxycholic Acid co-treated with Chenodeoxycholic Acid co-treated with Glycodeoxycholic Acid co-treated with Glycocholic Acid] results in increased expression of DDIT3 mRNA (PMID 34589561)
- [Atazanavir Sulfate co-treated with Glycochenodeoxycholic Acid co-treated with Deoxycholic Acid co-treated with Chenodeoxycholic Acid co-treated with Glycodeoxycholic Acid co-treated with Glycocholic Acid] results in increased expression of DDIT3 mRNA (PMID 32152650)
- [Cyclosporine co-treated with Glycochenodeoxycholic Acid co-treated with Deoxycholic Acid co-treated with Chenodeoxycholic Acid co-treated with Glycodeoxycholic Acid co-treated with Glycocholic Acid] results in increased expression of DDIT3 mRNA (PMID 32152650)
- [nefazodone co-treated with Glycochenodeoxycholic Acid co-treated with Deoxycholic Acid co-treated with Chenodeoxycholic Acid co-treated with Glycodeoxycholic Acid co-treated with Glycocholic Acid] results in increased expression of DDIT3 mRNA (PMID 32152650)
- [Glycochenodeoxycholic Acid co-treated with Deoxycholic Acid co-treated with Chenodeoxycholic Acid co-treated with Glycodeoxycholic Acid co-treated with Glycocholic Acid] results in increased expression of DHRS9 mRNA (PMID 34589561)
- [Triclosan co-treated with Glycochenodeoxycholic Acid co-treated with Deoxycholic Acid co-treated with Chenodeoxycholic Acid co-treated with Glycodeoxycholic Acid co-treated with Glycocholic Acid] results in increased expression of DHRS9 mRNA (PMID 34589561)
- [6-hydroxy-5-((p- sulfophenyl)azo)-2-naphthalenesulfonic acid disodium salt co-treated with Glycochenodeoxycholic Acid co-treated with Deoxycholic Acid co-treated with Chenodeoxycholic Acid co-treated with Glycodeoxycholic Acid co-treated with Glycocholic Acid] results in decreased expression of DLGAP5 mRNA (PMID 34589561)
- [Cyclosporine co-treated with Glycochenodeoxycholic Acid co-treated with Deoxycholic Acid co-treated with Chenodeoxycholic Acid co-treated with Glycodeoxycholic Acid co-treated with Glycocholic Acid] results in increased expression of DNAJB1 mRNA (PMID 32152650)
- [nefazodone co-treated with Glycochenodeoxycholic Acid co-treated with Deoxycholic Acid co-treated with Chenodeoxycholic Acid co-treated with Glycodeoxycholic Acid co-treated with Glycocholic Acid] results in increased expression of DNAJB1 mRNA (PMID 32152650)
- [Cyclosporine co-treated with Glycochenodeoxycholic Acid co-treated with Deoxycholic Acid co-treated with Chenodeoxycholic Acid co-treated with Glycodeoxycholic Acid co-treated with Glycocholic Acid] results in increased expression of DNAJB11 mRNA (PMID 32152650)
- [nefazodone co-treated with Glycochenodeoxycholic Acid co-treated with Deoxycholic Acid co-treated with Chenodeoxycholic Acid co-treated with Glycodeoxycholic Acid co-treated with Glycocholic Acid] results in increased expression of DNAJB11 mRNA (PMID 32152650)
- [Cyclosporine co-treated with Glycochenodeoxycholic Acid co-treated with Deoxycholic Acid co-treated with Chenodeoxycholic Acid co-treated with Glycodeoxycholic Acid co-treated with Glycocholic Acid] results in increased expression of DNAJB6 mRNA (PMID 32152650)
- [Cyclosporine co-treated with Glycochenodeoxycholic Acid co-treated with Deoxycholic Acid co-treated with Chenodeoxycholic Acid co-treated with Glycodeoxycholic Acid co-treated with Glycocholic Acid] results in increased expression of DNAJB9 mRNA (PMID 32152650)
- [Glycochenodeoxycholic Acid co-treated with Deoxycholic Acid co-treated with Chenodeoxycholic Acid co-treated with Glycodeoxycholic Acid co-treated with Glycocholic Acid co-treated with Acetaminophen] results in increased expression of DNAJB9 mRNA (PMID 33819548)
- [Glycochenodeoxycholic Acid co-treated with Deoxycholic Acid co-treated with Chenodeoxycholic Acid co-treated with Glycodeoxycholic Acid co-treated with Glycocholic Acid co-treated with Atazanavir Sulfate] results in increased expression of DNAJB9 mRNA (PMID 33819548)
- [Glycochenodeoxycholic Acid co-treated with Deoxycholic Acid co-treated with Chenodeoxycholic Acid co-treated with Glycodeoxycholic Acid co-treated with Glycocholic Acid co-treated with Cyclosporine] results in increased expression of DNAJB9 mRNA (PMID 33819548)
- [Glycochenodeoxycholic Acid co-treated with Deoxycholic Acid co-treated with Chenodeoxycholic Acid co-treated with Glycodeoxycholic Acid co-treated with Glycocholic Acid co-treated with nefazodone] results in increased expression of DNAJB9 mRNA (PMID 33819548)
- [Glycochenodeoxycholic Acid co-treated with Deoxycholic Acid co-treated with Chenodeoxycholic Acid co-treated with Glycodeoxycholic Acid co-treated with Glycocholic Acid co-treated with Tartrazine] results in decreased expression of DNAJB9 mRNA (PMID 33819548)
- [nefazodone co-treated with Glycochenodeoxycholic Acid co-treated with Deoxycholic Acid co-treated with Chenodeoxycholic Acid co-treated with Glycodeoxycholic Acid co-treated with Glycocholic Acid] results in increased expression of DNAJB9 mRNA (PMID 32152650)
- [Cyclosporine co-treated with Glycochenodeoxycholic Acid co-treated with Deoxycholic Acid co-treated with Chenodeoxycholic Acid co-treated with Glycodeoxycholic Acid co-treated with Glycocholic Acid] results in increased expression of DNAJC1 mRNA (PMID 32152650)
- [nefazodone co-treated with Glycochenodeoxycholic Acid co-treated with Deoxycholic Acid co-treated with Chenodeoxycholic Acid co-treated with Glycodeoxycholic Acid co-treated with Glycocholic Acid] results in increased expression of DNAJC1 mRNA (PMID 32152650)
- [Atazanavir Sulfate co-treated with Glycochenodeoxycholic Acid co-treated with Deoxycholic Acid co-treated with Chenodeoxycholic Acid co-treated with Glycodeoxycholic Acid co-treated with Glycocholic Acid] results in increased expression of DNAJC10 mRNA (PMID 32152650)
- [Cyclosporine co-treated with Glycochenodeoxycholic Acid co-treated with Deoxycholic Acid co-treated with Chenodeoxycholic Acid co-treated with Glycodeoxycholic Acid co-treated with Glycocholic Acid] results in increased expression of DNAJC10 mRNA (PMID 32152650)
- [Glycochenodeoxycholic Acid co-treated with Deoxycholic Acid co-treated with Chenodeoxycholic Acid co-treated with Glycodeoxycholic Acid co-treated with Glycocholic Acid co-treated with 6-hydroxy-5-((p- sulfophenyl)azo)-2-naphthalenesulfonic acid disodium salt] results in decreased expression of DNAJC10 mRNA (PMID 33819548)
- [Glycochenodeoxycholic Acid co-treated with Deoxycholic Acid co-treated with Chenodeoxycholic Acid co-treated with Glycodeoxycholic Acid co-treated with Glycocholic Acid co-treated with Acetaminophen] results in increased expression of DNAJC10 mRNA (PMID 33819548)
- [Glycochenodeoxycholic Acid co-treated with Deoxycholic Acid co-treated with Chenodeoxycholic Acid co-treated with Glycodeoxycholic Acid co-treated with Glycocholic Acid co-treated with Tartrazine] results in increased expression of DNAJC10 mRNA (PMID 33819548)
- [Glycochenodeoxycholic Acid co-treated with Deoxycholic Acid co-treated with Chenodeoxycholic Acid co-treated with Glycodeoxycholic Acid co-treated with Glycocholic Acid co-treated with Triclosan] results in increased expression of DNAJC10 mRNA (PMID 33819548)
- [nefazodone co-treated with Glycochenodeoxycholic Acid co-treated with Deoxycholic Acid co-treated with Chenodeoxycholic Acid co-treated with Glycodeoxycholic Acid co-treated with Glycocholic Acid] results in increased expression of DNAJC10 mRNA (PMID 32152650)
- [Glycochenodeoxycholic Acid co-treated with Deoxycholic Acid co-treated with Chenodeoxycholic Acid co-treated with Glycodeoxycholic Acid co-treated with Glycocholic Acid co-treated with Atazanavir Sulfate] results in increased expression of DNAJC12 mRNA (PMID 33819548)
- [Glycochenodeoxycholic Acid co-treated with Deoxycholic Acid co-treated with Chenodeoxycholic Acid co-treated with Glycodeoxycholic Acid co-treated with Glycocholic Acid co-treated with Cyclosporine] results in increased expression of DNAJC12 mRNA (PMID 33819548)
- [Glycochenodeoxycholic Acid co-treated with Deoxycholic Acid co-treated with Chenodeoxycholic Acid co-treated with Glycodeoxycholic Acid co-treated with Glycocholic Acid co-treated with nefazodone] results in increased expression of DNAJC12 mRNA (PMID 33819548)
- [Cyclosporine co-treated with Glycochenodeoxycholic Acid co-treated with Deoxycholic Acid co-treated with Chenodeoxycholic Acid co-treated with Glycodeoxycholic Acid co-treated with Glycocholic Acid] results in increased expression of DNAJC16 mRNA (PMID 32152650)
- [Cyclosporine co-treated with Glycochenodeoxycholic Acid co-treated with Deoxycholic Acid co-treated with Chenodeoxycholic Acid co-treated with Glycodeoxycholic Acid co-treated with Glycocholic Acid] results in increased expression of DNAJC18 mRNA (PMID 32152650)
- [Glycochenodeoxycholic Acid co-treated with Deoxycholic Acid co-treated with Chenodeoxycholic Acid co-treated with Glycodeoxycholic Acid co-treated with Glycocholic Acid co-treated with 6-hydroxy-5-((p- sulfophenyl)azo)-2-naphthalenesulfonic acid disodium salt] results in decreased expression of DNAJC18 mRNA (PMID 33819548)
- [Glycochenodeoxycholic Acid co-treated with Deoxycholic Acid co-treated with Chenodeoxycholic Acid co-treated with Glycodeoxycholic Acid co-treated with Glycocholic Acid co-treated with Tartrazine] results in increased expression of DNAJC18 mRNA (PMID 33819548)
- [nefazodone co-treated with Glycochenodeoxycholic Acid co-treated with Deoxycholic Acid co-treated with Chenodeoxycholic Acid co-treated with Glycodeoxycholic Acid co-treated with Glycocholic Acid] results in increased expression of DNAJC18 mRNA (PMID 32152650)
- [Cyclosporine co-treated with Glycochenodeoxycholic Acid co-treated with Deoxycholic Acid co-treated with Chenodeoxycholic Acid co-treated with Glycodeoxycholic Acid co-treated with Glycocholic Acid] results in decreased expression of DNAJC19 mRNA (PMID 32152650)
- [nefazodone co-treated with Glycochenodeoxycholic Acid co-treated with Deoxycholic Acid co-treated with Chenodeoxycholic Acid co-treated with Glycodeoxycholic Acid co-treated with Glycocholic Acid] results in decreased expression of DNAJC19 mRNA (PMID 32152650)
- [Cyclosporine co-treated with Glycochenodeoxycholic Acid co-treated with Deoxycholic Acid co-treated with Chenodeoxycholic Acid co-treated with Glycodeoxycholic Acid co-treated with Glycocholic Acid] results in increased expression of DNAJC21 mRNA (PMID 32152650)
- [nefazodone co-treated with Glycochenodeoxycholic Acid co-treated with Deoxycholic Acid co-treated with Chenodeoxycholic Acid co-treated with Glycodeoxycholic Acid co-treated with Glycocholic Acid] results in decreased expression of DNAJC21 mRNA (PMID 32152650)
- [Cyclosporine co-treated with Glycochenodeoxycholic Acid co-treated with Deoxycholic Acid co-treated with Chenodeoxycholic Acid co-treated with Glycodeoxycholic Acid co-treated with Glycocholic Acid] results in increased expression of DNAJC3 mRNA (PMID 32152650)
- [nefazodone co-treated with Glycochenodeoxycholic Acid co-treated with Deoxycholic Acid co-treated with Chenodeoxycholic Acid co-treated with Glycodeoxycholic Acid co-treated with Glycocholic Acid] results in increased expression of DNAJC3 mRNA (PMID 32152650)
- [Cyclosporine co-treated with Glycochenodeoxycholic Acid co-treated with Deoxycholic Acid co-treated with Chenodeoxycholic Acid co-treated with Glycodeoxycholic Acid co-treated with Glycocholic Acid] results in increased expression of DNAJC6 mRNA (PMID 32152650)
- [nefazodone co-treated with Glycochenodeoxycholic Acid co-treated with Deoxycholic Acid co-treated with Chenodeoxycholic Acid co-treated with Glycodeoxycholic Acid co-treated with Glycocholic Acid] results in increased expression of DNAJC6 mRNA (PMID 32152650)
- [Cyclosporine co-treated with Glycochenodeoxycholic Acid co-treated with Deoxycholic Acid co-treated with Chenodeoxycholic Acid co-treated with Glycodeoxycholic Acid co-treated with Glycocholic Acid] results in decreased expression of DNAJC9 mRNA (PMID 32152650)
- [Glycochenodeoxycholic Acid co-treated with Deoxycholic Acid co-treated with Chenodeoxycholic Acid co-treated with Glycodeoxycholic Acid co-treated with Glycocholic Acid co-treated with 6-hydroxy-5-((p- sulfophenyl)azo)-2-naphthalenesulfonic acid disodium salt] results in increased expression of DNAJC9 mRNA (PMID 33819548)
